Pyridoxine 5'-phosphate synthase (gene PDXJ, UniProt A6LC86, HMDBP13000); also called PNP synthase

Organism: Parabacteroides distasonis ATCC 8503
EC: 2.6.99.2
Specific function: Catalyzes the complicated ring closure reaction between the two acyclic compounds 1-deoxy-D-xylulose-5-phosphate (DXP) and 3-amino-2-oxopropyl phosphate (1-amino-acetone-3-phosphate or AAP) to form pyridoxine 5'-phosphate (PNP) and inorganic phosphate.
Domains: PdxJ (PF03740)

Associated metabolites
D-Erythrose

Pathways
Biosynthesis of cofactors (map01240); pyridoxine 5'-phosphate biosynthesis; Vitamin B6 metabolism (map00750)

Gene Ontology
Biological process: pyridoxine biosynthetic process
Cellular component: cytoplasm
Molecular function: pyridoxine 5'-phosphate synthase activity

References
PMID 17579514